Diabetes-depression comorbidity
The Potential Role of SGLT2 Inhibitors in the Treatment of Depression: Mechanisms and Clinical Prospects. Hanyao Cheng, et al. Drug Des Devel Ther. 2026;20(NA). PMC13006180, F1

Diabetes-depression comorbidity. Depression and type 2 diabetes mellitus (T2DM) are interconnected through multiple overlapping and mutually reinforcing biological pathways. Chronic neuroinflammation, oxidative stress, hypothalamic–pituitary–adrenal (HPA) axis hyperactivation, insulin resistance, serotonergic (5-HT) dysregulation, and neural circuit dysfunction collectively contribute to the onset and progression of both disorders. Metabolic abnormalities in T2DM exacerbate neurobiological vulnerability to depression, while depressive disorders, in turn, promote impaired glucose metabolism and insulin resistance, forming a self-perpetuating pathological cycle. These shared mechanisms highlight the close integration of metabolic, inflammatory, and neuroendocrine processes underlying the comorbidity between MDD and T2DM
